Increased, secretion of proinflammatory mediators leads to Increased inflammatory immune responses
Key event relationship 2061, AOP-Wiki
Upstream event: Increased, secretion of proinflammatory mediators
Downstream event: Increased inflammatory immune responses

Part of:
- Binding of SARS-CoV-2 to ACE2 receptor leading to acute respiratory distress associated mortality (AOP 320)